MAP3K14
Organism: Homo sapiens
Identifier: Q99558
Protein name: Mitogen-activated protein kinase kinase kinase 14

Regulation collected from pathway and interaction resources:
- CHUK (Inhibitor of nuclear factor kappa-B kinase subunit alpha) inhibits MAP3K14 [CancerCellMap, Cui2007, HINT, HPRD, InnateDB, IntAct, KEGG, Lit-BM-17, NetPath, PhosphoPoint, PhosphoSite, SIGNOR, SPIKE, Wang, iPTMnet; PMID 14743216, 9244310, 9520446, 10072079, 10094049, 10713178, 11278268, 15208311, 15994789, 16286467, 16498412, 30833792, 32707033, 33961781, 25241761, 10887201, 15084608, 17563756, 20348096, 20501937, 17145710]
- TRAF3 (TNF receptor-associated factor 3) inhibits MAP3K14 [CancerCellMap, HINT, HPRD, HuRI, InnateDB, IntAct, Lit-BM-17, NetPath, SIGNOR, SPIKE, Wang; PMID 15084608, 11278268, 14743216, 15208311, 18997792, 18997794, 30833792, 32707033, 33961781, 32296183, 20348096, 23543740, 25246529, 9275204, 26085207, 17145710]
- TRAF2 (TNF receptor-associated factor 2) activates (majority of sources) or inhibits MAP3K14 [CancerCellMap, DIP, HINT, HPRD, InnateDB, IntAct, KEGG, Lit-BM-17, Macrophage, NetPath, SIGNOR, SPIKE, Wang; PMID 9020361, 9275204, 9334169, 11278268, 15084608, 18997792, 25416956, 20184394, 20348096, 20385093, 23543740, 25246529, 20651737, 10755617, 16713569]
- MAP3K14 (Mitogen-activated protein kinase kinase kinase 14) activates MAP3K14 [CancerCellMap, HINT, HPRD, NetPath, SIGNOR; PMID 9520446, 10887201, 22718757, 22921830, 23374866, 32786514, 9020361, 10094049, 12853971, 14743216, 9244310, 9275204, 20651737]
- IKBKB (Inhibitor of nuclear factor kappa-B kinase subunit beta) acts on MAP3K14 [Cui2007, HINT, HPRD, InnateDB, IntAct, NetPath, PhosphoPoint, SPIKE, Wang; PMID 10713178, 10733566, 11278268, 14743216, 16286467, 30833792, 32707033, 33961781, 9346485, 9520446, 10195894, 17145710]
- TRAF6 (TNF receptor-associated factor 6) activates MAP3K14 [CancerCellMap, HINT, HPRD, InnateDB, Lit-BM-17, NetPath, SIGNOR, SPIKE; PMID 9275204, 10921914, 11278268, 16286467, 25241761, 10075662, 16189514]
- MAP3K8 (Mitogen-activated protein kinase kinase kinase 8) activates MAP3K14 [HPRD, InnateDB, KEGG, NetPath, PhosphoNetworks, PhosphoPoint, PhosphoSite, SIGNOR, SPIKE, Wang, iPTMnet, phosphoELM; PMID 10072079, 11278268, 9742107, 18439422]
- BIRC3 (Baculoviral IAP repeat-containing protein 3) inhibits MAP3K14 [HPRD, SIGNOR, SPIKE, Wang; PMID 18997792, 20682767, 19284370]
- CASP8 (Caspase-8) inhibits (majority of sources) or activates MAP3K14 [CancerCellMap, HINT, HPRD, InnateDB, SPIKE, Wang; PMID 10753878, 11002417, 12884866]
- TRAF1 (TNF receptor-associated factor 1) activates MAP3K14 [HINT, HPRD, InnateDB, SPIKE, Wang; PMID 11278268, 15084608, 16713569]
- BIRC2 (Baculoviral IAP repeat-containing protein 2) inhibits MAP3K14 [InnateDB, SPIKE, Wang; PMID 18022362, 19284370]
- CASP10 (Caspase-10) activates MAP3K14 [HINT, InnateDB, Wang; PMID 11002417, 12884866]
- MAP3K7 (Mitogen-activated protein kinase kinase kinase 7) activates MAP3K14 [Cui2007, HPRD, KEGG, Macrophage, NetPath, SIGNOR, SPIKE, Wang; PMID 10094049, 17145710]
- RIPK1 (Receptor-interacting serine/threonine-protein kinase 1) activates MAP3K14 [BioGRID, CancerCellMap, Cui2007, HPRD, InnateDB, NetPath, Wang; PMID 11116146, 15047705]
- LTBR (Tumor necrosis factor receptor superfamily member 3) activates MAP3K14 [KEGG, SPIKE, Wang; PMID 12387745]
- MAP2K4 (Dual specificity mitogen-activated protein kinase kinase 4) acts on MAP3K14 [HPRD, PhosphoPoint; PMID 10521444]
- MAPK3 (Mitogen-activated protein kinase 3) acts on MAP3K14 [HPRD, PhosphoPoint; PMID 12049732]
- NOD2 (Nucleotide-binding oligomerization domain-containing protein 2) activates MAP3K14 [InnateDB, SPIKE; PMID 16552041]
- RIPK1+TNF+TNFRSF1A+TRADD+TRAF2 complex activates MAP3K14 [SPIKE; PMID 18471544]
- TBK1 (Serine/threonine-protein kinase TBK1) inhibits MAP3K14 [SIGNOR; PMID 23023393]
- TNF (Tumor necrosis factor) activates MAP3K14 [REACH, Wang; PMID 26948423]
- TNFSF13B (Tumor necrosis factor ligand superfamily member 13B) activates MAP3K14 [SPIKE; PMID 17183360]
- TRAPPC9 (Trafficking protein particle complex subunit 9) activates MAP3K14 [SIGNOR; PMID 15951441]
- ZFP91 (E3 ubiquitin-protein ligase ZFP91) activates MAP3K14 [SIGNOR; PMID 20682767]
- Signalling regulators without a cited paper, each activates MAP3K14: AKT1, CASP2, CRADD, FADD, ITGAV, ITGB3, LTA, MAP3K5, PDPK1, SPP1, TAB2, TANK, TNFRSF1A, TNFRSF1B, TNFRSF25, TNFSF12, TRADD [Wang]; CD40LG, CROT, SCYL1 [KEGG]; MAP3K1 [Cui2007, KEGG, Wang]; MYD88, TAB1 [Cui2007, Wang]; TRAF2+TRAF3 [KEGG-MEDICUS]
- HSF1 (Heat shock factor protein 1) induces transcription of MAP3K14 [ARACNe-GTEx, ExTRI, TRRUST, DoRothEA confidence D; PMID 14655047, 15501017, 19381566, 9801140]
- AR (Androgen receptor) regulates transcription of MAP3K14 [HTRIdb; PMID 20610535]
- FOXP3 (Forkhead box protein P3) regulates transcription of MAP3K14 [HTRIdb; PMID 20554955]
- PPARG (Peroxisome proliferator-activated receptor gamma) represses transcription of MAP3K14 [ExTRI, NTNU.Curated; PMID 16461467]
- Transcription factors without a cited paper, each regulates transcription of MAP3K14: E2F1 [PAZAR, RegNetwork, TRED, DoRothEA confidence A]
- Phosphorylation at Thr559 by MAP3K8 [HPRD, KEA, PhosphoNetworks, SIGNOR; PMID 11278268, 9742107]; CHUK [SIGNOR; PMID 20501937]
- Phosphorylation at Ser814 by CHUK [PhosphoSite]
- Phosphorylation at Ser817 by CHUK [PhosphoSite]
- Phosphorylation at Ser820 by CHUK [PhosphoSite]
- Binding partners, no direction known: ARRB2 [HINT, InnateDB; PMID 15173580, 17620599]; NLRP12 [HINT, InnateDB; PMID 17237370, 17947705]; WASF1 [CA1, Cui2007, Wang; PMID 7565724]

Intercellular roles and location: intracellular, receptor
SIGNOR pathways: Innate Immune Response; NF-KB Non Canonical
NetPath pathways: Epidermal growth factor receptor (EGFR); Interleukin-1 (IL-1); Oncostatin-M (OSM); T Cell Receptor (TCR); TNF-related weak inducer of apoptosis (TWEAK); Tumor necrosis factor (TNF) alpha